MNXR188900: Tetrahydrodipicolinate succinylase

Reaction: succinyl-CoA (MNXM1104774) + (S)-2,3,4,5-tetrahydrodipicolinate (MNXM480) + H2O (WATER) = (S)-2-succinylamino-6-oxoheptanedioate (MNXM1563) + CoA (MNXM727276)
Mass and charge balanced.
Compounds:
- succinyl-CoA (MNXM1104774; chebi:57292), C25H35N7O19P3S, charge -5, SMILES CC(C)(COP(=O)([O-])OP(=O)([O-])OC[C@H]1O[C@@H](N2C=NC3=C2N=CN=C3N)[C@H](O)[C@@H]1OP(=O)([O-])[O-])[C@@H](O)C(=O)NCCC(=O)NCCSC(=O)CCC(=O)[O-]
- (S)-2,3,4,5-tetrahydrodipicolinate (MNXM480; chebi:16845), C7H7NO4, charge -2, SMILES O=C([O-])C1=N[C@H](C(=O)[O-])CCC1
- H2O (WATER; mnx:WATER), H2O, charge 0, SMILES [H]O[H]
- (S)-2-succinylamino-6-oxoheptanedioate (MNXM1563; chebi:15685), C11H12NO8, charge -3, SMILES O=C([O-])CCC(=O)N[C@@H](CCCC(=O)C(=O)[O-])C(=O)[O-]
- CoA (MNXM727276; chebi:57287), C21H32N7O16P3S, charge -4, SMILES CC(C)(COP(=O)([O-])OP(=O)([O-])OC[C@H]1O[C@@H](N2C=NC3=C2N=CN=C3N)[C@H](O)[C@@H]1OP(=O)([O-])[O-])[C@@H](O)C(=O)NCCC(=O)NCCS
EC numbers: 2.3.1.117 (2,3,4,5-tetrahydropyridine-2,6-dicarboxylate N-succinyltransferase)

The same reaction in each source database:
- BiGG THDPS (Tetrahydrodipicolinate succinylase): Coenzyme A + N-Succinyl-2-L-amino-6-oxoheptanedioate = H2O H2O + Succinyl-CoA + 2,3,4,5-Tetrahydrodipicolinate
- KEGG R04365 (succinyl-CoA:2,3,4,5-tetrahydropyridine-2,6-dicarboxylate N-succinyltransferase): Succinyl-CoA + 2,3,4,5-Tetrahydrodipicolinate + H2O <=> CoA + N-Succinyl-2-L-amino-6-oxoheptanedioate
- MetaCyc TETHYDPICSUCC-RXN: H2O + (S)-2,3,4,5-tetrahydrodipicolinate + succinyl-CoA => N-succinyl-2-amino-6-ketopimelate + coenzyme A
- Rhea 17325: (S)-2,3,4,5-tetrahydrodipicolinate + succinyl-CoA + H2O = (S)-2-succinylamino-6-oxoheptanedioate + CoA
- ModelSEED rxn03031 (Succinyl-CoA:2,3,4,5-tetrahydropyridine-2,6-dicarboxylate N-succinyltransferase; 2,3,4,5-tetrahydropyridine-2,6-dicarboxylate N-succinyltransferase; 2,3,4,5-tetrahydropyridine-2-carboxylate n-succinyltransferase; N-succinyltransferase; R04365; Succinyl-CoA:2,3,4,5-tetrahydropyridine-2,6-dicarboxylate; succinyl-CoA:(S)-2,3,4,5-tetrahydropyridine-2,6-dicarboxylate N-succinyltransferase; succinyl-CoA:2,3,4,5-tetrahydropyridine-2,6-dicarboxylate N-succinyltransferase; succinyl-CoA:tetrahydrodipicolinate N-succinyltransferase; tetrahydrodipicolinate N-succinyltransferase; tetrahydrodipicolinate succinylase; tetrahydrodipicolinate succinyltransferase; tetrahydrodipicolinatesuccinylase; tetrahydropicolinate succinylase): H2O + Succinyl-CoA + tetrahydrodipicolinate = CoA + N-Succinyl-L-2-amino-6-oxopimelate
- VMH THDPS: Water + 2,3,4,5-Tetrahydrodipicolinate + Succinyl-CoA => Coenzyme A + N-Succinyl-2-L-amino-6-oxoheptanedioate
